SynGO synapse annotation of Fgf22
GO-CAM causal activity model. Organism: Mus musculus.
Rationale: Figure 3, 5, 6: FGF22 coimmunoprecipitated with SDC2 in neuro2A cells and overexpressed FGF22 was localized to dendritic spines in hippocampal neurons (localization seems most concentrated at the spine tip). Postsynaptic localization was strongly reduced upon SDC2 shRNA knockdown. Figure 4: FGF22 interacts with SDC2 via heparan sulfate conjugates and contributes to SDC2-induced presynaptic differentiation. Figure 7: FGF22 triggers the filepodia-to-spine transition induced by SDC2 in cultured rat hippocampal neurons. Because the synaptic maturation pathway that involves postsynaptic SDC affects presynaptic maturation as well (Fig. 5), authors infer some retrograde trans-synaptic signaling must be involved and this role is probably fulfilled by FDF22 (Fig. 8). Figure 8: authors propose a model where FGF22 is attached to SDC2 (which is at the PSD membrane) and released from there to act on presynaptic receptors. "Thus, by combining the retrograde signal of FGF22 and anterograde neurotransmission, the positive transsynaptic feedback loop established by the SDC2-associated complex coordinates the differentiation of both pre- and post-synaptic termini (Fig. 8), explaining why postsynaptic expression of SDC2 triggers both post- and pre-synaptic differentiation.". Experimental description: M&M: "Hippocampal neurons from embryonic day 18-19 SD rat embryos were cultured and transfected as previously described" "SDC2, SDC2ΔC2, SDC2 RNAi knockdown, FGF22-mCherry, FGF22-GFP and FGF22 RNAi knockdown constructs have been previously described (Umemori et al.24; Lin et al.18; Terauchi et al.25; Terauchi et al.26)" Reference PMID:20505669 confirms these are mouse sequences; "Expression plasmids for FGF22-EGFP and FGF7-DsRed were generated by subcloning the full-length mouse fgf22 or fgf7 cDNA (minus the stop codon) into the NheI-XhoI or EcoRI-ApaI sites of pEGFP-N1 or pDsRed2-N1 (Clontech) in frame."

Annotated activities:
1. activity of Fgf22 [PMID 27627962]
   part of: trans-synaptic signaling (occurs in glutamatergic synapse (part of hippocampal formation)) [PMID 27627962]

Gene products: Fgf22